Caption: The mevalonate (MVA) pathway in cancer progression. The MVA pathway is dysregulated in several cancer cells due to mutations or abnormal signaling of different proteins/pathways. Upregulation of MVA pathway drives to increased protein prenylation thus promoting a malignant phenotype of cancer cells with an uncontrolled cell invasive growth and survival. In cancer cells expressing a mutation of tumor protein p53, there is a positive-feedback loop where p53 interacts with sterol regulatory element-binding protein (SREBP), leading to increased activation of the MVA pathway activity, and therefore higher levels of MVA. This MVA leads to the stabilization of p53 mutation as well as promotes protein prenylation, thus accelerating cancer progression.
Paper: The Mevalonate Pathway, a Metabolic Target in Cancer Therapy. Borja Guerra, et al. Front Oncol. 2021;11:626971. PMC7947625, F3
Pathway figure: Mevalonate (MVA) pathway in cancer progression
